Pathway figure: cGAS–STING pathway in ovarian aging and potential intervention targets
Paper: The inflammatory clock: how cGAS-STING ticks in the aging ovary. Yanjing Ma, et al. Front Cell Dev Biol. 2026 Feb 24;14(NA). PMC12972751, F2
Automatic matches of the figure's words to Homo sapiens gene names (unchecked): CGAS, IRF3, TLR2

Caption: cGAS–STING pathway in ovarian aging and potential intervention targets. During ovarian aging, DNA damage, telomere shortening, and mitochondrial dysfunction lead to cytoplasmic DNA leakage, including micronuclei and mitochondrial DNA (mtDNA), which activates the DNA sensor cGAS. Activated cGAS catalyzes the synthesis of the second messenger cGAMP, subsequently activating STING. STING recruits TBK1 kinase, inducing phosphorylation of NF-κB and IRF3 and promoting expression of pro-inflammatory cytokines such as TNF-α, IL-6, and IL-1β, forming a senescence-associated secretory phenotype (SASP). These inflammatory factors impair oocyte quality, accelerate granulosa cell senescence, and promote follicular atresia, accelerating ovarian functional decline. In the figure, red boxes indicate direct cGAS/STING inhibitors; green dashed boxes indicate upstream drugs (MitoQ, CoQ10, NAC, NMN/NR, EGCG) that indirectly suppress cGAS–STING by reducing oxidative stress and enhancing DNA repair; blue dashed boxes indicate TLR2 agonists, which precisely modulate downstream STING signaling to “reprogram” immune output and reduce chronic inflammation. cGAMP, cyclic GMP–AMP; cGAS, cyclic GMP–AMP synthase; STING, stimulator of interferon genes; TBK1, TANK-binding kinase 1; NF-κB, nuclear factor κB; IRF3, interferon regulatory factor 3; ROS, reactive oxygen species; mtDNA, mitochondrial DNA; SASP, senescence-associated secretory phenotype; TNF-α, tumor necrosis factor α; IL-6, interleukin 6; IL-1β, interleukin 1β; NAC, N-acetylcysteine; NMN, nicotinamide mononucleotide; NR, nicotinamide riboside; EGCG, epigallocatechin-3-gallate; CoQ10, coenzyme Q10; TLR2 agonist, Toll-like receptor 2 agonist
